Organism: Mus musculus
Source: PhosphoSitePlus regulatory sites

Modified sites with a known effect (3):
- Y110 phosphorylation: PMDSLFDyGTYRHHP | function: activity, induced; intracellular localization | PMID 19033444
- Y253 phosphorylation: IERRCKHyVELLVAQ | domain Ank | function: activity, induced | PMID 12538589
- S824 phosphorylation: LRRDRWSsVVPRVVE | function: activity, induced; protein stabilization; molecular association, regulation; intracellular localization | process: apoptosis, inhibited | other binding: Other (induced) | note: S824D mutant shows enhanced interaction with F-actin | PMID 22101010

Protein: Trpv4 (transient receptor potential cation channel, subfamily V, member 4)
Protein type: Channel, cation; Membrane protein, integral; Membrane protein, multi-pass
UniProt: Q9EPK8
